NCKIPSD: pathway-derived functional interactions
Reactome functional interaction network. Organism: Homo sapiens.

NCKIPSD is acted on by [catalysis] PTK2.
NCKIPSD is functionally linked, without direction, to [same complex, shared input] ACTB, ACTG1, ACTR2, ACTR3, ARPC1A, ARPC1B, ARPC2, ARPC3, ARPC4, ARPC5, CDC42, WAS, WASL, WIPF1, WIPF2, WIPF3.